(2S)-2-amino-3-butenoate + H2O = 2-oxobutanoate + NH4(+)
Rhea reaction RHEA:51916

Left side:
- (2S)-2-amino-3-butenoate [L-vinylglycine zwitterion]: CHEBI:134467; formula C4H7NO2, charge 0; SMILES C=C[C@H]([NH3+])C(=O)[O-]
- H2O [water]: CHEBI:15377; formula H2O, charge 0; SMILES O
Right side:
- 2-oxobutanoate: CHEBI:16763; formula C4H5O3, charge -1; SMILES CCC(=O)C(=O)[O-]
- NH4(+) [ammonium]: CHEBI:28938; formula H4N, charge 1; SMILES [NH4+]
Reaction SMILES (left to right): C=C[C@H]([NH3+])C(=O)[O-].[H]O[H]>>CCC(=O)C(=O)[O-].[H][N+]([H])([H])[H]
Status: approved, chemically balanced.

Enzymes curated in Swiss-Prot (1 proteins, 1 organisms):
- Malus domestica (Apple) (Pyrus malus): ACS-1, 1-aminocyclopropane-1-carboxylate synthase (P37821; experimental; PMID:10704193)

Literature: PMID:10704193
